Pathway: 1,6-anhydro-N-acetylmuramate degradation
Organism: Crocosphaera subtropica (strain ATCC 51142 / BH68) (Cyanothece sp. (strain ATCC 51142))

Class: Amino-sugar metabolism

Member: Anhydro-N-acetylmuramic acid kinase, gene anmK (cce_2824), UniProt B1WUB0, EC 2.7.1.170
  1,6-anhydro-N-acetyl-beta-muramate + ATP + H2O = N-acetyl-D-muramate 6-phosphate + ADP + H(+) [RHEA:24952]
  Evidence for the pathway: by sequence model
